Reaction catalysed:
- 5-carboxyamino-1-(5-phospho-D-ribosyl)imidazole + H(+) = 5-amino-1-(5-phospho-D-ribosyl)imidazole-4-carboxylate
Rhea reactions: 5-carboxyamino-1-(5-phospho-D-ribosyl)imidazole + H(+) = 5-amino-1-(5-phospho-D-ribosyl)imidazole-4-carboxylate (RHEA:13193)
Pathways recorded on its proteins:
- Purine metabolism; IMP biosynthesis via de novo pathway; 5-amino-1-(5-phospho-D-ribosyl)imidazole-4-carboxylate from 5-amino-1-(5-phospho-D-ribosyl)imidazole (N5-CAIR route) (25)

Swiss-Prot proteins (25 in 25 organisms):
- Aliivibrio fischeri (strain ATCC 700601 / ES114) (Vibrio fischeri): purE (Q5E1R4)
- Aquifex aeolicus (strain VF5): purE (O67239)
- Bacillus subtilis (strain 168): purE (P12044)
- Brucella melitensis biotype 1 (strain ATCC 23456 / CCUG 17765 / NCTC 10094 / 16M): purE (P52558)
- Brucella suis biovar 1 (strain 1330): purE (Q8FYW3)
- Corynebacterium ammoniagenes (Brevibacterium ammoniagenes): purE (Q44679)
- Escherichia coli (strain K12): purE (P0AG18)
- Escherichia coli O157:H7: purE (P0AG19)
- Haemophilus influenzae (strain ATCC 51907 / DSM 11121 / KW20 / Rd): purE (P43849)
- Methanobrevibacter smithii: purE (P22348)
- Methanocaldococcus jannaschii (strain ATCC 43067 / DSM 2661 / JAL-1 / JCM 10045 / NBRC 100440) (Methanococcus jannaschii): purE (Q58033)
- Methanothermobacter thermautotrophicus (strain ATCC 29096 / DSM 1053 / JCM 10044 / NBRC 100330 / Delta H) (Methanobacterium thermoautotrophicum): purE (P41654)
- Mycobacterium leprae (strain TN): purE (P46702)
- Mycobacterium tuberculosis (strain ATCC 25618 / H37Rv): purE (P9WHM1)
- Mycobacterium tuberculosis (strain CDC 1551 / Oshkosh): purE (P9WHM0)
- Pseudomonas aeruginosa (strain ATCC 15692 / DSM 22644 / CIP 104116 / JCM 14847 / LMG 12228 / 1C / PRS 101 / PAO1): purE (P72157)
- Pyrococcus abyssi (strain GE5 / Orsay): purE (Q9UY68)
- Pyrococcus horikoshii (strain ATCC 700860 / DSM 12428 / JCM 9974 / NBRC 100139 / OT-3): purE (O58058)
- Saccharolobus solfataricus (strain ATCC 35092 / DSM 1617 / JCM 11322 / P2) (Sulfolobus solfataricus): purE (O06456)
- Synechocystis sp. (strain ATCC 27184 / PCC 6803 / Kazusa): purE (Q55498)
- Thermotoga maritima (strain ATCC 43589 / DSM 3109 / JCM 10099 / NBRC 100826 / MSB8): purE (Q9WYS7)
- Vibrio cholerae serotype O1 (strain ATCC 39315 / El Tor Inaba N16961): purE (Q9KVT7)
- Vibrio parahaemolyticus serotype O3:K6 (strain RIMD 2210633): purE (Q87KE1)
- Vibrio vulnificus (strain CMCP6): purE (Q8DDD7)
- Vibrio vulnificus (strain YJ016): purE (Q7MGL2)

This is EC 5.4.99.18, 5-(carboxyamino)imidazole ribonucleotide mutase.
Other names: N(5)-CAIR mutase; N(5)-carboxyaminoimidazole ribonucleotide mutase
Class: Isomerases (EC 5.-.-.-) > Intramolecular transferases (EC 5.4.-.-) > Transferring other groups (EC 5.4.99.-)
Comments:
- In eubacteria, fungi and plants, this enzyme, along with EC 6.3.4.18, is required to carry out the single reaction catalyzed by EC 4.1.1.21 in vertebrates.
- In the absence of EC 6.3.2.6, the reaction is reversible.
- The substrate is readily converted into 5-amino-1-(5-phospho-D-ribosyl)imidazole by non-enzymic decarboxylation.
